Reaction: FADH2 + trans,octa-cis-decaprenylphospho-beta-D-erythro-pentofuranosid-2-ulose + 2 H(+) = FAD + trans,octa-cis-decaprenylphospho-beta-D-ribofuranose
Mass and charge balanced.
Compounds:
- FADH2 (MNXM1105762; chebi:58307), C27H33N9O15P2, charge -2, SMILES CC1=CC2=C(C=C1C)N(C[C@H](O)[C@H](O)[C@H](O)COP(=O)([O-])OP(=O)([O-])OC[C@H]1O[C@@H](N3C=NC4=C3N=CN=C4N)[C@H](O)[C@@H]1O)C1=C(N2)C(=O)NC(=O)N1
- trans,octa-cis-decaprenylphospho-beta-D-erythro-pentofuranosid-2-ulose (MNXM1364643; chebi:65067), C55H88O8P, charge -1, SMILES CC(C)=CCC/C(C)=C/CC/C(C)=C\CC/C(C)=C\CC/C(C)=C\CC/C(C)=C\CC/C(C)=C\CC/C(C)=C\CC/C(C)=C\CC/C(C)=C\COP(=O)([O-])O[C@@H]1O[C@H](CO)[C@@H](O)C1=O
- H(+) (MNXM1; mnx:PROTON), H, charge 1, SMILES [H+]
- FAD (MNXM1364149; chebi:57692), C27H33N9O15P2, charge 0, SMILES CC1=CC2=C(C=C1C)N(C[C@H](O)[C@H](O)[C@H](O)COP(=O)(O)OP(=O)(O)OC[C@H]1O[C@@H](N3C=NC4=C3N=CN=C4N)[C@H](O)[C@@H]1O)C1=NC(=O)NC(=O)C1=N2
- trans,octa-cis-decaprenylphospho-beta-D-ribofuranose (MNXM1364647; chebi:66881), C55H90O8P, charge -1, SMILES CC(C)=CCC/C(C)=C/CC/C(C)=C\CC/C(C)=C\CC/C(C)=C\CC/C(C)=C\CC/C(C)=C\CC/C(C)=C\CC/C(C)=C\CC/C(C)=C\COP(=O)([O-])O[C@@H]1O[C@H](CO)[C@@H](O)[C@H]1O

The same reaction in each source database:
- MetaCyc: trans,octacis-decaprenylphospho-beta-D-ribofuranose + FAD + H+ => trans,octacis-decaprenylphospho-beta-D-erythro-pentofuranosid-2-ulose + FADH2
- Rhea: trans,octa-cis-decaprenylphospho-beta-D-ribofuranose + FAD + H(+) = trans,octa-cis-decaprenylphospho-beta-D-erythro-pentofuranosid-2-ulose + FADH2
- ModelSEED: FAD + DPR = FADH2 + DPX

Names: trans,octacis-decaprenylphospho-beta-D-ribofuranose:FAD 2-oxidoreductase; decaprenylphospho-beta-D-ribofuranose 2-dehydrogenase
EC numbers: 1.1.98.3 (decaprenylphospho-beta-D-ribofuranose 2-dehydrogenase)
Source identifiers: MetaCyc RXN-11080, Rhea 33899, ModelSEED rxn40012
MetaNetX MNXR192281
